transcription factor AP-2 delta
KEGG ortholog K09178
Symbol: TFAP2D

Functional classification:
KEGG Orthology (KO) > Brite Hierarchies > Protein families: genetic information processing > Transcription factors
Transcription factors > Eukaryotic type > Other basic domains > AP-2 (bHSH)

Genes in model organisms:
Homo sapiens (human): TFAP2D
Mus musculus (house mouse): Tfap2d
Rattus norvegicus (rat): Tfap2d
Danio rerio (zebrafish): tfap2d

References:
Zhao F et al. Cloning and characterization of a novel mouse AP-2 transcription factor, AP-2delta, with unique DNA binding and transactivation properties. J Biol Chem 276:40755-60 (2001) doi:10.1074/jbc.M106284200
